Ortholog: synaptotagmin-17
KEGG ortholog K19915
Symbol: SYT17

Functional classification
  KEGG Orthology (KO) > Brite Hierarchies > Protein families: genetic information processing > Membrane trafficking
  Membrane trafficking > Exocytosis > Calcium ion-dependent exocytosis > Synaptotagmins

Genes in model organisms
  Homo sapiens (human): SYT17
  Mus musculus (house mouse): Syt17
  Rattus norvegicus (rat): Syt17
  Danio rerio (zebrafish): syt17

Cross-references
  GO: 0005544

References
  Yoo JC et al. SYT14L, especially its C2 domain, is involved in regulating melanocyte differentiation. J Dermatol Sci 72:246-51 (2013) doi:10.1016/j.jdermsci.2013.07.010
